FGR (Gardner-Rasheed feline sarcoma viral (v-fgr) oncogene homolog)
Signalling relations curated in SPIKE. Organism: Homo sapiens.

- Member of: Src kinases (family)
- Interacts with: DOK1 [PMID 11071635]; WAS [PMID 7565724]; ERBB2 [PMID 16273093]; YWHAQ (IP) [PMID 16713569]; SYK (Y2H) [PMID 15536084]; DAB2 (IP) [PMID 16713569]